a 3beta-hydroxy-4,4-dimethylsteroid + NADH + O2 + H(+) = a 3beta-hydroxy-4beta-hydroxymethyl-4alpha-methylsteroid + NAD(+) + H2O
Rhea reaction RHEA:60052

Left side:
- a 3beta-hydroxy-4,4-dimethylsteroid [3β-hydroxy-4,4-dimethylsteroid]: CHEBI:143563; formula C21H35OR, charge 0; SMILES *C1CCC2C3CCC4C(C)(CC[C@H](O)C4(C)C)C3CCC12C
- NADH [NADH(2−)]: CHEBI:57945; formula C21H27N7O14P2, charge -2; SMILES NC(=O)C1=CN([C@@H]2O[C@H](COP(=O)([O-])OP(=O)([O-])OC[C@H]3O[C@@H](n4cnc5c(N)ncnc54)[C@H](O)[C@@H]3O)[C@@H](O)[C@H]2O)C=CC1
- O2 [dioxygen]: CHEBI:15379; formula O2, charge 0; SMILES O=O
- H(+) [hydron]: CHEBI:15378; formula H, charge 1; SMILES [H+]
Right side:
- a 3beta-hydroxy-4beta-hydroxymethyl-4alpha-methylsteroid [3β-hydroxy-4β-hydroxymethyl-4α-methylsteroid]: CHEBI:143566; formula C21H35O2R, charge 0; SMILES *C1CCC2C3CCC4C(C)(CC[C@H](O)[C@]4(C)CO)C3CCC12C
- NAD(+) [NAD(1−)]: CHEBI:57540; formula C21H26N7O14P2, charge -1; SMILES NC(=O)c1ccc[n+]([C@@H]2O[C@H](COP(=O)([O-])OP(=O)([O-])OC[C@H]3O[C@@H](n4cnc5c(N)ncnc54)[C@H](O)[C@@H]3O)[C@@H](O)[C@H]2O)c1
- H2O [water]: CHEBI:15377; formula H2O, charge 0; SMILES O
Reaction SMILES (left to right): *C1CCC2C3CCC4C(C)(CC[C@H](O)C4(C)C)C3CCC12C.NC(=O)C1=CN([C@@H]2O[C@H](COP(=O)([O-])OP(=O)([O-])OC[C@H]3O[C@@H](N4C=NC5=C4N=CN=C5N)[C@H](O)[C@@H]3O)[C@@H](O)[C@H]2O)C=CC1.O=O.[H+]>>*C1CCC2C3CCC4C(C)(CC[C@H](O)[C@]4(C)CO)C3CCC12C.NC(=O)C1=CC=C[N+]([C@@H]2O[C@H](COP(=O)([O-])OP(=O)([O-])OC[C@H]3O[C@@H](N4C=NC5=C4N=CN=C5N)[C@H](O)[C@@H]3O)[C@@H](O)[C@H]2O)=C1.[H]O[H]
Status: approved, chemically balanced.
Cross-references: MetaCyc RXN-20106; KEGG R12357
Comment: RHEA:60052 part of RHEA:60048.
General form of 1 reaction(s):
- 4,4-dimethyl-5alpha-cholesta-8,24-dien-3beta-ol + NADH + O2 + H(+) = 4beta-hydroxymethyl-4alpha-methylzymosterol + NAD(+) + H2O (RHEA:60072)

Enzymes curated in Swiss-Prot (1 proteins, 1 organisms):
- Methylococcus capsulatus (strain ATCC 33009 / NCIMB 11132 / Bath): sdmA, 4beta-methylsterol monooxygenase (Q60A55; experimental; PMID:29784781)

Literature: PMID:29784781
